Pathway figure: The IGF-1R signaling
Paper: Disc1 Carrier Mice Exhibit Alterations in Neural pIGF-1Rβ and Related Kinase Expression. Razia Sultana, et al. Front Cell Neurosci. 2020;14:94. PMC7214624, F1

Caption: Schematic illustration of the IGF-1R signaling. IGF-1Rβ is activated by phosphorylation of the Tyrosine (Tyr) residue of the kinase domain. (1) pIGF-1Rβ kinase signaling increases Erk1/2 phosphorylation and activity. This signaling pathway directs cell proliferation. (2) pIGF-1Rβ kinase signaling facilitates Ser473 phosphorylation of Akt (pAkt), which in turn phosphorylates (inactivates) GSK3β at Ser9 site (pGSK3β).
